C1c-C2c:*-*:C1a+C5a+C6a-C1a+C2y+C6a; C5a-C2y:*-*:C1c+C2b+O5a-C2c+C2x+O7x; C6a-C7x:O6a+*-*+O7x:C2c+O6a-C2y+O6a; O5a-O7x:*-C7x:C5a-C2y
KEGG reaction class RC02468 (atom-type changes at the reaction centre, the different atoms and the matched atoms)

Substrate-product pairs:
- 2-Chloro-5-methyl-cis-dienelactone / 2-Chloro-5-methylmaleylacetate

Reactions:
- 2-Chloro-5-methyl-cis-dienelactone + H2O <=> 2-Chloro-5-methylmaleylacetate (R09222)

Pathways:
- Toluene degradation (rn00623)
- Microbial metabolism in diverse environments (rn01120)

Orthologs:
- carboxymethylenebutenolidase [EC:3.1.1.45] (K01061)
